Organism: Homo sapiens

Regulation collected from pathway and interaction resources:
AKT1 (RAC-alpha serine/threonine-protein kinase) inhibits [this gene product] [HPRD, Lit-BM-17, PhosphoSite, SIGNOR, iPTMnet; PMID 15173318, 21689744]
CAMK4 (Calcium/calmodulin-dependent protein kinase type IV) inhibits [this gene product] [PhosphoSite, REACH, SIGNOR, iPTMnet; PMID 21689744, 23521790]
PRKCA (Protein kinase C alpha type) inhibits [this gene product] [PhosphoSite, REACH, SIGNOR, Sparser; PMID 28555617, 33820826]
Signalling regulators without a cited paper, each acts on [this gene product]: AKT2, AURKA [PhosphoSite]
Signalling regulators without a cited paper, each activates [this gene product]: AURKB, BMPR1B, CAMK1D, DDR1 [PhosphoNetworks, Wang]; CDK4, CDK5, CLK2, PAK1, RPS6KB1, SRPK1, WEE1 [Wang]
E2F4 (Transcription factor E2F4) regulates transcription of [this gene product] [HTRIdb; PMID 17531812]
Phosphorylation at Ser39 by PRKCA [PhosphoSite, REACH, SIGNOR, Sparser; PMID 28555617]; AURKA [PhosphoSite]
Phosphorylation at Ser91 by CAMK4 [PhosphoSite, REACH, SIGNOR; PMID 21689744, 23521790]; AKT2 [PhosphoSite]; AKT1 [PhosphoSite]
Phosphorylation at Ser176 by AKT2 [PhosphoSite]; AKT1 [PhosphoSite]
Binding partners, no direction known: HDAC1 [HINT, HPRD; PMID 15140878, 15173318]; HDAC3 [HPRD, SPIKE; PMID 15140878, 17145710]; NR0B1 [Cui2007, Wang]; PTMA [HINT, HPRD, Lit-BM-17, SPIKE; PMID 10938099, 12943695, 16189514]; RNF2 [InnateDB, Lit-BM-17; PMID 24457600, 18629613]

Intercellular roles and location: intracellular, plasma membrane, transmembrane

Target: PHB2
Identifier: Q99623
Protein name: Prohibitin-2